# HPr - phosphorylated (Phosphocarrier protein HPr, ptsH, UniProt P0AA04)

Organism: Escherichia coli K-12
EC: 2.7.11.-

## Function
Involved in sugar:hydrogen symporter activity. General (non sugar-specific) component of the phosphoenolpyruvate-dependent sugar phosphotransferase system (sugar PTS). This major carbohydrate active-transport system catalyzes the phosphorylation of incoming sugar substrates concomitantly with their translocation across the cell membrane. The phosphoryl group from phosphoenolpyruvate (PEP) is transferred to the phosphoryl carrier protein HPr by enzyme I. Phospho-HPr then transfers it to the permease (enzymes II/III).